Operon: sdpR to sdpI operon
Species: Bacillus subtilis 168
Database: SubtiWiki

Genes in order:
1. sdpR (BSU_33790): transcriptional regulator (ArsR family)
2. sdpI (BSU_33780): immunity protein

Repressed by: abrB, sdpR
Sigma factor: sigA
